SynGO synapse annotation of Lnx1
Organism: Mus musculus
Type: Gene Ontology causal activity model
Rationale: Figure S2B: Lnx1 was detected in PSD biochemical fractions from mouse hippocampi. The antibody shows an unspecific band, the other band (presumably Lnx1) is abolished in controls using Lnx1 -/- mice. Figure S2C: confocal imaging of Thy1-GFP-M, synapsin1 and overexpressed Flag-Lnx1 in cultured hippocampal neurons showed localization to dendritic spines.. Experimental description: Supplementary Figure S2 legend: "(A) Specific postnatal expression of Lnx1 in hippocampus was identified with quantitatively immunoprecipitated (IP) β-gal protein in hippocampal lysates from Lnx1 +/+ or Lnx1 -/- mice during development."

Annotated activities:
1. activity of Lnx1 [PMID 30185604]
   occurs in: postsynapse [PMID 30185604]

Gene products: Lnx1